Pathway figure: Posttranslational modulation of FoxO proteins is associated with intricate cellular signal transduction pathways
Paper: The “O” Class: Crafting Clinical Care with FoxO Transcription Factors. Kenneth Maiese, et al. Adv Exp Med Biol. ;665:242-260. PMC2863142, Figure 1

Caption: Posttranslational modulation of FoxO proteins is associated with intricate cellular signal transduction pathways. Posttranslational modulation of FoxO proteins involves pathways associated with phosphorylation, acetylation, and ubiquitylation. Protein kinase B (Akt) can prevent cellular apoptosis through the phosphorylation of FoxO proteins and phosphorylation (p) of FoxO proteins will inhibit FoxO transcription factors through cytoplasmic localization by association with 14-3-3 proteins and prevent the transcription of target genes that lead to apoptosis. If activated, FoxOs can prevent inflammatory cell activation through the inhibition of nuclear factor-κB (NF-κB) and may control inflammatory cell activation through membrane phosphatidylserine (PS) externalization. FoxO proteins can lead to apoptotic death pathways that involve mitochondrial (Mito) release of cytochrome c (Cyto c) and caspase activation through a Fas-mediated ligand (Fas L) death pathway, tumor-necrosis-factor-related apoptosis-inducing ligand (TRAIL), BH3-only proteins Noxa and Bim, or p53. Cell cycle inhibition that blocks tumor growth through FoxO protein activation may require c-myc, p27, and NF-κB.
